Barium
organism not stated, Comparative Toxicogenomics Database, MeSH D001464

Barium results in decreased activity of protein:
- KCNJ2 (PMID 23261645)

Interactions in context:
- AVP protein results in decreased uptake of Barium (PMID 16913857)
- Cholera Toxin inhibits the reaction [AVP protein results in decreased uptake of Barium] (PMID 16913857)
- Isoproterenol inhibits the reaction [AVP protein results in decreased uptake of Barium] (PMID 16913857)

Effects on cell and tissue processes:
- Barium results in increased negative regulation of inward rectifier potassium channel activity (PMID 32717242)
